Relations of Homo sapiens USP12 in Comparative Toxicogenomics Database, through Pathway Commons
Pathway Commons computed the links between genes from records about chemicals. Many just mean that two genes share a chemical or a treatment in the cited papers.

USP12 has its state changed by ABCB1 [PMID 25728017, 28903495]; ALAD [PMID 16341691, 19515364, 20510440, 28903495, 30025905, 30081045]; ALDH2 [PMID 28212632, 28903495]; AQP7 [PMID 11972053, 32406909]; AQP9 [PMID 11972053, 19341753, 32406909]; AS3MT [PMID 28537708, 32406909]; BACH1 [PMID 28903495, 36096218]; CTSL [PMID 23968587, 32406909]; GCLM [PMID 25728017, 28903495]; GSTO1 [PMID 16930657, 32406909]; GSTT1 [PMID 25728017, 28903495]; HECTD4 [PMID 28212632, 28903495]; MT2A [PMID 22005883, 28903495]; MYL2 [PMID 28212632, 28903495]; PNP [PMID 12928150, 19248796, 32406909]; SLC11A2 [PMID 25483413, 28903495]; SLC4A7 [PMID 17687451, 28903495]; SLCO1B1 [PMID 16479312, 32406909]; STIM1 [PMID 24953315, 28903495]; TRPC1 [PMID 24953315, 28903495]; VDR [PMID 19515364, 20692022, 23433214, 28903495].
USP12 is affected by 17beta-estradiol [PMID 20823114, 22574217, 31614463]; Lactic Acid [PMID 30851411]; N(alpha)-methyl-L-tryptophan [PMID 31054353]; S-(1,2-dichlorovinyl)-L-cysteine [PMID 35811015]; Vincristine [PMID 23649840]; aflatoxin B1 [PMID 27153756]; aflatoxin M1 [PMID 30928695]; all-trans-retinoic acid [PMID 33167477]; aristolochic acid A [PMID 33212167]; arsenite(3-) [PMID 32406909]; avobenzone [PMID 31016361]; bisphenol A [PMID 31601247]; bucladesine [PMID 20823114]; cisplatin [PMID 27392435]; dicrotophos [PMID 28302478]; doxorubicin [PMID 29803840]; formaldehyde [PMID 23649840]; geldanamycin [PMID 26705709]; lead(0) [PMID 19921347, 28903495]; leflunomide [PMID 28988120]; lipopolysaccharide [PMID 35811015]; medroxyprogesterone acetate [PMID 20823114]; phenobarbital [PMID 19159669]; potassium chromate [PMID 22714537]; sodium arsenite [PMID 28589171].
USP12 is affected by sunitinib [PMID 31533062]; urethane [PMID 28818685]; valproic acid [PMID 23179753, 24935251, 25979313, 29154799]; vorinostat [PMID 27188386].
USP12 is in a complex with G3BP1.